S-adenosyl-L-methionine biosynthesis in Xanthomonas oryzae pv. oryzae (strain KACC10331 / KXO85)

Class: Amino-acid biosynthesis

Sub-pathway: S-adenosyl-L-methionine from L-methionine
Step 1 of 1: S-adenosylmethionine synthase, gene metK (XOO3791), UniProt Q5GW76, EC 2.5.1.6
  L-methionine + ATP + H2O = S-adenosyl-L-methionine + phosphate + diphosphate [RHEA:21080]
  Cofactors: Mg(2+), K(+)
  Location: Cytoplasm
  Function: Catalyzes the formation of S-adenosylmethionine (AdoMet) from methionine and ATP. The overall synthetic reaction is composed of two sequential steps, AdoMet formation and the subsequent tripolyphosphate hydrolysis which occurs prior to release of AdoMet from the enzyme.
  Evidence for the pathway: by sequence model
